MNXR204035: reaction in the MetaNetX namespace

Reaction: H(+) (MNXM1) [side 1] + ADP (MNXM40333) [side 1] + 5-hydroxy-L-tryptophan (MNXM730546) [side 2] + phosphate (MNXM9) [side 1] = ATP (MNXM3) [side 1] + 5-hydroxy-L-tryptophan (MNXM730546) [side 1] + H2O (WATER) [side 1]
Mass and charge balanced. Transport between compartments.
Compounds:
- H(+) (MNXM1; mnx:PROTON), H, charge 1, SMILES [H+]
- ADP (MNXM40333; chebi:456216), C10H12N5O10P2, charge -3, SMILES NC1=NC=NC2=C1N=CN2[C@@H]1O[C@H](COP(=O)([O-])OP(=O)([O-])[O-])[C@@H](O)[C@H]1O
- 5-hydroxy-L-tryptophan (MNXM730546; chebi:58266), C11H12N2O3, charge 0, SMILES [NH3+][C@@H](CC1=CNC2=C1C=C(O)C=C2)C(=O)[O-]
- phosphate (MNXM9; chebi:43474), HO4P, charge -2, SMILES [H]OP(=O)([O-])[O-]
- ATP (MNXM3; chebi:30616), C10H12N5O13P3, charge -4, SMILES NC1=NC=NC2=C1N=CN2[C@@H]1O[C@H](COP(=O)([O-])OP(=O)([O-])OP(=O)([O-])[O-])[C@@H](O)[C@H]1O
- H2O (WATER; mnx:WATER), H2O, charge 0, SMILES [H]O[H]

The same reaction in each source database:
- VMH 5HTRPVESSEC: Water [cytosol] + ATP [cytosol] + 5-hydroxy-L-tryptophan [cytosol] => h [cytosol] + ADP [cytosol] + hydrogenphosphate [cytosol] + 5-hydroxy-L-tryptophan [extracellular]
